Organism: Aquarana catesbeiana (American bullfrog) (Rana catesbeiana)

Sub-pathway: L-arginine from L-ornithine and carbamoyl phosphate
Step 3 of 3: Argininosuccinate lyase, gene ASL, UniProt P51464, EC 4.3.2.1
  2-(N(omega)-L-arginino)succinate = fumarate + L-arginine [RHEA:24020]

Pathway: L-arginine biosynthesis (amino-acid biosynthesis) in Aquarana catesbeiana (American bullfrog) (Rana catesbeiana).
